Impairment, Learning and memory leads to Abnormal, Foraging activity and behavior
Key event relationship 583, AOP-Wiki
Upstream event: Impairment, Learning and memory
Downstream event: Abnormal, Foraging activity and behavior

Part of:
- Nicotinic acetylcholine receptor activation contributes to abnormal foraging and leads to colony death/failure 1 (AOP 77)
- Nicotinic acetylcholine receptor activation contributes to abnormal foraging and leads to colony loss/failure (AOP 87)
- Nicotinic acetylcholine receptor activation contributes to abnormal foraging and leads to colony loss/failure via abnormal role change within caste (AOP 88)
- Nicotinic acetylcholine receptor activation followed by desensitization contributes to abnormal foraging and directly leads to colony loss/failure (AOP 89)